Parl: innate immunity interactions
Curated in InnateDB. Organism: Mus musculus.

- Complex of 291 interactors (physical association; G3bp1 rna, Mug1 rna, Sepsecs rna, Kif24 rna, Rtn3 rna, Tmem210 rna, Bpifb5 rna, Bcas1 rna, Mamld1 rna, 4933411K16Rik rna, Mfge8 rna, Tead3 rna, Cope rna, P4htm rna, Dnttip1 rna, Rab11fip2 rna, Dnajc10 rna, Src rna, Fbxo28 rna, Fstl4 rna, Mrpl15 rna, Zc3h10 rna, Mob3b rna, Mt4 rna, Bdkrb1 rna, Hmox1 rna, 6030452D12Rik rna, Ubr3 rna, Ikbke rna, Ctnna1 rna, Dcaf7 rna, Kndc1 rna, Camk1g rna, Dcaf5 rna, Hira rna, Ranbp2 rna, Kpnb1 rna, Mink1 rna, BC025446 rna, 1700019G17Rik rna, Ddx17 rna, Taar9 rna, Pgf rna, Mapk8ip2 rna, Rps2 rna, Slc25a4 rna, Chid1 rna, Slc25a1 rna, Pycrl rna, Tmprss3 rna, Gm6460 rna, Draxin rna, Tnxb rna, Fus rna, Rangap1 rna, Stk17b rna, Gtpbp6 rna, Fgfr4 rna, Miox rna, 2310061C15Rik rna, Tnrc6c rna, Nlrc5 rna, Epn1 rna, Dlst rna, Neu1 rna, Asb13 rna, Rere rna, Luc7l2 rna, Srsf1 rna, Ccnc rna, Ebf4 rna, Chd4 rna, Mknk2 rna, Hadh rna, Scarf2 rna, 2310036O22Rik rna, Acsf2 rna, Cxcr4 rna, Ddi2 rna, Mtch2 rna, Zfp692 rna, Ifngr2 rna, March6 rna, Rundc3a rna, Snhg3 rna, Kpna2 rna, Sox15 rna, BC005537 rna, Hdac10 rna, Pcsk7 rna, Npm3 rna, Pfkl rna, Gabarap rna, Serpina10 rna, Ddx51 rna, Sdk2 rna, Csnk1g2 rna, Pi4ka rna, Rnf115 rna, Sumo3 rna, Gnpat rna, Masp2 rna, Tbrg4 rna, Vamp2 rna, Sdf2l1 rna, Alg9 rna, Cth rna, Parvg rna, Tssk5 rna, Sh3rf1 rna, Zranb2 rna, Sec24c rna, Recql5 rna, Psmd6 rna, Parl rna, Rsl24d1 rna, Rnf5 rna, Mdn1 rna, Rab4b rna, Rexo1 rna, Thumpd3 rna, Atp13a2 rna, Pou2af1 rna, Timm23 rna, Chd3 rna, Tmbim6 rna, Ifrd2 rna, Srsf5 rna, Gnas rna, Smg5 rna, Hnrnpab rna, Mal rna, Pex19 rna, Srpr rna, Rnf4 rna, Olfr1163 rna, Traf2 rna, Bap1 rna, Aspa rna, Shisa5 rna, Acaca rna, Ddx50 rna, Olfr684 rna, Rbx1 rna, Coq6 rna, Dtnb rna, Eif4g1 rna, Morc2a rna, Opn5 rna, Anapc2 rna, Lrrc33 rna, Rabggtb rna, Pdia6 rna, Tcf3 rna, Glt8d1 rna, Wdr61 rna, Inhbb rna, Adnp2 rna, Ilf3 rna, Ubp1 rna, Ranbp3 rna, R3hdm1 rna, Mcm7 rna, Xrn2 rna, Hiat1 rna, Mcm4 rna, Pa2g4 rna, P2rx4 rna, Dand5 rna, Slc29a1 rna, Elovl1 rna, Ccna2 rna, Rbm38 rna, Dtymk rna, Appbp2 rna, ORF61 rna, Mef2d rna, Mkrn1 rna, Tkt rna, Ddx49 rna, Dgkz rna, Amy1 rna, Nat10 rna, Ankzf1 rna, Cabin1 rna, Ptp4a2 rna, Lactb2 rna, Pml rna, Imp3 rna, Polr2d rna, Bst2 rna, Emd rna, 2010204K13Rik rna, D4Wsu53e rna, Lrrc71 rna, Rcl1 rna, Arhgap23 rna, Ahcy rna, Bhlhe40 rna, Cyb5r1 rna, Bag3 rna, Ivns1abp rna, Lphn1 rna, Ak2 rna, Spcs3 rna, Tug1 rna, Nedd8 rna, B4galt1 rna, Pitpnm2 rna, 2410001C21Rik rna, Actc1 rna, Rasal1 rna, Rnf123 rna, TDPOZ1 rna, 1300001I01Rik rna, Xrcc6bp1 rna, Rer1 rna, Cyb5b rna, Pcnp rna, Stmn1 rna, Nup62 rna, Gna11 rna, Ncapd2 rna, Dpp7 rna, Vipas39 rna, Arfgap1 rna, Cd72 rna, Mll2 rna, Klhdc2 rna, Mll3 rna, Rmnd1 rna, 2810008D09Rik rna, Wdr77 rna, Slc35c2 rna, Tlk2 rna, Pdcd6 rna, Irf3 rna, Rgl2 rna, Rrnad1 rna, Clk1 rna, BC005624 rna, Zcchc17 rna, Fermt3 rna, Dync1li1 rna, Ing4 rna, Ace rna, Mettl22 rna, Tef rna, Dnaja3 rna, Pafah1b3 rna, Pdcd11 rna, Atp2a1 rna, Sall1 rna, Ctsa rna, Atg4d rna, Rbm6 rna, Slc25a12 rna, Psmb7 rna, Dctn2 rna, Ino80 rna, Chtop rna, Fbxl3 rna, Bmi1 rna, Csnk1d rna, Arl1 rna, Clcn4-2 rna, Tuba3a rna, Oxct1 rna, Trim25 rna, Tbc1d23 rna, Pnp rna, Mbtd1 rna, Trim11 rna, Akt3 rna, Kif1c rna, Prpsap1 rna, Smap2 rna, Larp1 rna, Olfr456 rna, Supt4h1 rna, Spata2 rna, Uhrf1bp1l rna, Sae1 rna). rna immunoprecipitation, B cell, spleen, PMID 23553835